guanylyl molybdenum cofactor biosynthesis (PW002032)

Organism: Escherichia coli K-12 MG1655
Source: ECMDB

Proteins:
Molybdopterin-guanine dinucleotide biosynthesis protein A (mobA, b3857, P32173)

Metabolites:
Bis-molybdopterin guanine dinucleotide; Guanosine triphosphate; Hydrogen ion; Molybdopterin guanine dinucleotide; Pyrophosphate